Organism: Bacillus pumilus SAFR-032
Source: RegPrecise 3
Regulator type: Transcription factor
Regulation mode: activator
Size: 4 genes in 2 operons
Method: comparative genomics reconstruction; positions are relative to the first gene's start codon

Regulated operons:
- glsA1-glnT. Site: TTCTGT-(4)-TTTCGT at -284 (score 6.6). Genes: glsA1 (BPUM_0244): Glutaminase (EC 3.5.1.2); glnT (BPUM_0243): Sodium/glutamine symporter glnT.
- gltT-ansB1. Sites: TTTTGT-(4)-TTTTGT at -90 (score 8.5); TTTTGT-(4)-TTTTGT at -80 (score 8.5). Genes: gltT (BPUM_3019): Glutamate-aspartate carrier protein; ansB1 (BPUM_3018): Aspartate ammonia-lyase (EC 4.3.1.1).

Regulon: GlnL regulon
Biological process: Aspartate utilization; Glutamine utilization
Effector: GlnK, sensor histidine kinase (glutamine)
Regulator family: GlnL
Regulator locus tag: BPUM_0246, BPUM_3016
Regulog: GlnL - Bacillales
